# RFC1 mutation
KEGG variant 5981v1, Homo sapiens
Type: Loss of function
Gene: RFC1  replication factor C subunit 1 isoform 2

Variations
mutations; OmimVar: 102579

Networks
Base excision repair (nt06504)
DNA replication (nt06509)

Diseases
Cerebellar ataxia, neuropathy, and vestibular areflexia syndrome (H02366)

References
Beecroft SJ et al. A Maori specific RFC1 pathogenic repeat configuration in CANVAS, likely due to a founder allele. Brain 143:2673-2680 (2020) PMID:32851396
Kulshreshtha D et al. Expanding the Clinical Spectrum of RFC1 Gene Mutations. J Mov Disord jmd.21117 (2022) PMID:35306791
